Systematic representation of microRNA biogenesis, deregulation and function
MicroRNA aberrations: An emerging field for gallbladder cancer management. Vishal Chandra, et al. World J Gastroenterol. 2016 Feb 7;22(5):1787-1799. PMC4724610, F1

Systematic representation of microRNA biogenesis, deregulation and function. A: MicroRNA (miRNA) deregulation at the transcription level includes transcription regulation, genomic changes, epigenetic changes (such as CpG island methylation, histone methylation or acetylation at the promoter regions) and chromosomal aberrations such as duplication or insertions; B: Canonical pathway of miRNA biogenesis with common deregulation in cancer; C: Deregulation of miRNA target sites and mechanisms preventing miRNA interaction with its target sites such as loss of target site, mutation or SNP, modulation, competition or pseudotargets in the target site; D: Outcome of deregulated miRNA functional mechanism.

Text mining of the figure suggests these Homo sapiens genes: RAN, DGCR8, DROSHA, AGO2
